Pathway figure: The major pathways involved in the molecular mechanisms of cancer
Paper: Dramatic Improvement of Proteomic Analysis of Zebrafish Liver Tumor by Effective Protein Extraction with Sodium Deoxycholate and Heat Denaturation. Jigang Wang, et al. Int J Anal Chem. 2015;2015:763969. PMC4383156, F5
Text mining of the figure suggests these Danio rerio genes: crk, cdc42, mpi, nfr, caspa, gli, fadd
Text mining of the figure suggests these Homo sapiens genes: GRB2, CRK, CDC42, CA1, MPI, SMAR, BID, FADD

Caption: The major pathways involved in the molecular mechanisms of cancer as adapted from Ingenuity Pathway Analysis (IPA) database. The highlighted proteins in yellow depict our identified proteins from our 2D-LC-MS/MS analysis. A total of 77 proteins from our identified dataset from our 2D-LC-MS/MS are associated with the molecular mechanisms of cancer.
